MNXR203989: reaction in the MetaNetX namespace

Reaction: 3-Hydroxy Carbamazepine Glucuronide [side 1] = 3-Hydroxy Carbamazepine Glucuronide [side 2]
Mass and charge balanced. Transport between compartments.
Compounds:
- 3-Hydroxy Carbamazepine Glucuronide (MNXM1560274; vmhM:3oh_cbz_glc), C21H19N2O8, charge -1, SMILES [H]/N=C(/O)N1C2=CC=CC=C2C=CC2=CC=C(O[C@@H]3O[C@H](C(=O)[O-])[C@@H](O)[C@H](O)[C@H]3O)C=C21

The same reaction in each source database:
- VMH 3OH_CBZ_GLCt: 3-Hydroxy Carbamazepine Glucuronide [extracellular] => 3-Hydroxy Carbamazepine Glucuronide [cytosol]
- VMH 3OH_CBZ_GLCtex: 3-Hydroxy Carbamazepine Glucuronide [extracellular] => 3-Hydroxy Carbamazepine Glucuronide [periplasm]
